Curated chemical-gene interactions, Comparative Toxicogenomics Database
Organism: Homo sapiens

Interactions in context:
- the compound inhibits the reaction [Hydrogen Peroxide results in decreased expression of BCL2 protein] (PMID 20096349)
- the compound inhibits the reaction [Hydrogen Peroxide results in increased activity of CASP3 protein] (PMID 20096349)
- the compound inhibits the reaction [Hydrogen Peroxide results in increased expression of SLC11A2 protein] (PMID 20096349)
- the compound inhibits the reaction [[Hydrogen Peroxide results in increased expression of SLC11A2 protein] which results in increased uptake of ferric chloride] (PMID 20096349)

Compound: bathophenanthroline disulfonic acid (MeSH C017049)
